Drug: Gadoterate meglumine (USAN)
KEGG drug D03355
Also called: Meglumine gadoterate (JAN); Meglumine gadopentate; Dotarem (TN); Magnescope (TN)

## Properties
* Formula: C16H25N4O8. C7H17NO5. Gd
* Exact mass: 754.2020
* Mol weight: 753.86

## Efficacy
* Diagnostic aid (contrast medium)

## Classification
* Anatomical Therapeutic Chemical (ATC) classification > V VARIOUS > V08 CONTRAST MEDIA > V08C MAGNETIC RESONANCE IMAGING CONTRAST MEDIA > V08CA Paramagnetic contrast media > V08CA02 Gadoteric acid
* Therapeutic category of drugs in Japan > 7  Agents not mainly for therapeutic purpose > 72  Intracorporeal diagnostic agents > 729  Miscellaneous > 7290  Miscellaneous
* New drug approvals in the USA [br08319.html] > New molecular entities and new therapeutic biological products
* New drug approvals in Japan [br08318.html] > Drugs with new active ingredients
* New drug approvals in the USA, Europe and Japan [br08328.html] > Approval dates by FDA, EMA and PMDA

## Comment
* Contrast medium for MRI
* Therapeutic category: 7290
* ATC code: V08CA02
* Chemical structure group: DG01183
* Product (DG01183): D03355<JP/US>

## Cross-references
* CAS: 92943-93-6
* PubChem: 17397504
* ChEBI: 73727
* LigandBox: D03355
